Reaction: S-Adenosyl-L-methionine + Desmosterol <-> S-Adenosyl-L-homocysteine + Ergosta-5,7,22,24(28)-tetraen-3beta-ol (SABIO-RK)